Sp8 (MGI:MGI:2443471)
GO-CAM causal activity model. Organism: Mus musculus.

Annotated activities:
- Sp8 has DNA binding [PMID 15820306]
- Sp8 acts causally upstream of or within dorsal/ventral pattern formation (occurs in limb) [PMID 14597661]
- Sp8 acts causally upstream of or within proximal/distal pattern formation (occurs in limb) [PMID 14597661]
- Sp8 acts causally upstream of or within embryonic limb morphogenesis [PMID 14597661]